2310002L09Rik (MGI:MGI:1916780)
GO-CAM causal activity model. Organism: Mus musculus.

Other statements:
- 2310002L09Rik (located in mitochondrion) [high throughput direct assay: PMID 18614015]